H3C10 (histone cluster 1, H3h)
Signalling relations curated in SPIKE. Organism: Homo sapiens.

Member of: H3 (family)
Interacts with: NASP (IP) [PMID 16189514]